Glycerophospholipid metabolism in Clostridium botulinum (strain Eklund 17B / Type B)

Class: Membrane lipid metabolism

Member: Glycerol-3-phosphate dehydrogenase [NAD(P)+], gene gpsA (CLL_A1204), UniProt B2THR0, EC 1.1.1.94
  dihydroxyacetone phosphate + NADH + H(+) => sn-glycerol 3-phosphate + NAD(+) [RHEA:11092]
  dihydroxyacetone phosphate + NADPH + H(+) => sn-glycerol 3-phosphate + NADP(+) [RHEA:11096]
  Location: Cytoplasm
  Evidence for the pathway: by sequence model
